Synthesis of isoprenoid products in P
Isoprenoid Biosynthesis in Plasmodium falciparum. Ann M. Guggisberg, et al. Eukaryot Cell. 2014 Nov;13(11):1348-1359. PMC4248697, FIG 2

Synthesis of isoprenoid products in P. falciparum. (A) Electron micrograph of P. falciparum cell, with labels showing the red blood cell (RBC), nucleus (N), food vacuole (FV), and apicoplast (Ap). Scale bar represents 500 nm. (B) The P. falciparum apicoplast is the site of isoprenoid synthesis by the MEP pathway. It is surrounded by four membranes, indicative of secondary endosymbiotic origins. Scale bar represents 100 nm. (C) Isoprenoid products produced by P. falciparum. Abbreviations used: phosphoenol pyruvate (PEP), dihydroxyacetone phosophate (DHAP), pyruvate kinase (PK), triose phosphate isomerase (TPI), 1-deoxy-d-xylulose 5-phosphate synthase (DXS), 1-deoxy-d-xylulose 5-phosphate (DOXP), DOXP reductoisomerase (DXR), fosmidomycin (FSM), 2-C-methyl-d-erythriol 4-phosphate (MEP), MEP cytidyltransferase (IspD), 4-diphosphocytidyl-2-C-methylerythritol (CDP-ME), CDP-ME kinase (IspE), 4-diphosphocytidyl-2-C-methylerythritol 2-phosphate (CDP-MEP), 2-C-methyl-d-erythritol 2,4-cyclopyrophosphate (MEcPP), MEcPP synthase (IspF), (E)-4-hydroxy-3-methyl-but-2-enyl pyrophosphate (HMB-PP), HMB-PP synthase (IspG), HMB-PP reductase (IspH), dimethylallyl pyrophosphate (DMAPP), isopentenyl pyrophosphate (IPP), isopentenyl pyrophosphate isomerase (IPPI), tRNA isopentenyltransferase (TIPT), tRNA methylthiolase (TMT), farnesyl pyrophosphate synthase (FPPS), bisphosphate (BisP), geranyl pyrophosphate (GPP), polyprenol reductase (PPR), farnesyl pyrophosphate (FPP), octaprenyl pyrophosphate synthase (OPPS), nerolidol (NER), farnesyl transferase (FTase), prenyltransferase inhibitors (PTI), geranylgeranyl transferase (GGTase), geranylgeranyl pyrophosphate (GGPP), phytoene synthase (PS), phytoene desaturase (PD), norflurazon (NOR), dolichyl pyrophosphate (dolichyl-PP), 2-methyl-6-phytyl-1,4-benzoquinol (MPBQ), and usnic acid (UA).

Automatic matches of the figure's words to Homo sapiens gene names (unchecked): KLHL27, MT-TA, GPI
